Organism: Homo sapiens

Ligands in cell-cell communication lists:
EFNA1 (Ephrin-A1): listed by Baccin 2019 (via LIANA), CellCall (via LIANA), CellChatDB (via LIANA), CellChatDB v2, CellPhoneDB (via LIANA), CellPhoneDB v5, CellTalkDB, Cellinker (via LIANA), ConnectomeDB2025, EMBRACE (via LIANA), HPMR (via LIANA), ICELLNET v2, LIANA consensus, LRdb, NicheNet v1, NicheNet v2, OmniPath ligrecextra, Pavlicev 2017, Ramilowski 2015, connectomeDB2020, iTALK; EPHA signalling; cell-cell contact; Signaling by Ephrin; ligand-receptor; Growth factor: Ephrins; plasma membrane ligand; inferred from the human pair; literature supported; stimulation; PMID 15114347, 24003208, 11114742, 9330863, 8755474, 22568954, 9576626, 23331499, 16189514
EFNA4 (Ephrin-A4): listed by Baccin 2019 (via LIANA), CellCall (via LIANA), CellChatDB (via LIANA), CellChatDB v2, CellPhoneDB (via LIANA), CellPhoneDB v5, CellTalkDB, Cellinker (via LIANA), ConnectomeDB2025, EMBRACE (via LIANA), ICELLNET (via LIANA), ICELLNET v2, LIANA consensus, LRdb, NicheNet v1, NicheNet v2, OmniPath ligrecextra, Pavlicev 2017, Ramilowski 2015, connectomeDB2020, iTALK; EPHA signalling; cell-cell contact; Signaling by Ephrin; ligand-receptor; Growth factor: Ephrins; plasma membrane ligand; inferred from the human pair; literature supported; stimulation; PMID 15114347, 24003208, 11114742, 8755474, 22568954, 23331499, 9576626
EFNA5 (Ephrin-A5): listed by Baccin 2019 (via LIANA), CellCall (via LIANA), CellChatDB (via LIANA), CellChatDB v2, CellPhoneDB (via LIANA), CellPhoneDB v5, CellTalkDB, Cellinker (via LIANA), ConnectomeDB2025, EMBRACE (via LIANA), ICELLNET (via LIANA), ICELLNET v2, LIANA consensus, LRdb, NicheNet v1, NicheNet v2, OmniPath ligrecextra, Pavlicev 2017, Ramilowski 2015, connectomeDB2020, iTALK; EPHA signalling; cell-cell contact; Signaling by Ephrin; ligand-receptor; Growth factor: Ephrins; plasma membrane ligand; inferred from the human pair; literature supported; stimulation; PMID 15114347, 24003208, 11114742, 10366629, 22568954, 23331499, 9576626, 18988627
EFNA2 (Ephrin-A2): listed by Baccin 2019 (via LIANA), CellCall (via LIANA), CellChatDB (via LIANA), CellChatDB v2, CellPhoneDB (via LIANA), CellPhoneDB v5, CellTalkDB, Cellinker (via LIANA), ConnectomeDB2025, EMBRACE (via LIANA), ICELLNET v2, LIANA consensus, LRdb, NicheNet v1, NicheNet v2, OmniPath ligrecextra, Pavlicev 2017, Ramilowski 2015, connectomeDB2020, iTALK; EPHA signalling; cell-cell contact; Signaling by Ephrin; ligand-receptor; Growth factor: Ephrins; plasma membrane ligand; inferred from the human pair; literature supported; stimulation; PMID 15114347, 24003208, 11114742, 9330863, 10366629, 22568954, 23331499, 9576626
EFNA3 (Ephrin-A3): listed by Baccin 2019 (via LIANA), CellCall (via LIANA), CellChatDB (via LIANA), CellChatDB v2, CellPhoneDB (via LIANA), CellPhoneDB v5, CellTalkDB, Cellinker (via LIANA), ConnectomeDB2025, EMBRACE (via LIANA), ICELLNET v2, LIANA consensus, LRdb, NicheNet v1, NicheNet v2, OmniPath ligrecextra, Pavlicev 2017, Ramilowski 2015, connectomeDB2020, iTALK; EPHA signalling; cell-cell contact; Signaling by Ephrin; ligand-receptor; Growth factor: Ephrins; plasma membrane ligand; inferred from the human pair; literature supported; stimulation; PMID 15114347, 24003208, 11114742, 9330863, 10366629, 22568954, 23331499, 9576626
AFDN (Afadin): listed by CellTalkDB, Cellinker (via LIANA), LIANA consensus, OmniPath ligrecextra, connectomeDB2020; plasma membrane ligand; PMID 9707552, 11544254
MLLT4: listed by LRdb, Ramilowski 2015, iTALK; literature supported; PMID 9707552
WNT5A (Protein Wnt-5a): listed by CellPhoneDB (via LIANA), CellTalkDB, LIANA consensus; PMID 32103204
24-Epibrassinolide: listed by MetaLinksDB; metabolite binding; score 339
ADP: listed by MetaLinksDB; metabolite binding; score 955
B4DXG7: listed by OmniPath ligrecextra
CD99 (CD99 antigen): listed by NicheNet v1; predicted
Chloride ion: listed by MetaLinksDB; metabolite binding; score 800
DSC2 (Desmocollin-2): listed by NicheNet v1; predicted
DSG2 (Desmoglein-2): listed by NicheNet v1; predicted
EFNB1 (Ephrin-B1): listed by NicheNet v1; predicted
EFNB2 (Ephrin-B2): listed by NicheNet v1; predicted
EFNB3 (Ephrin-B3): listed by NicheNet v1; predicted
Fumaric acid: listed by MetaLinksDB; metabolite binding; score 428
JAG2 (Protein jagged-2): listed by NicheNet v1; predicted
L-2,4-diaminobutyric acid: listed by MetaLinksDB; metabolite binding; score 428
RTN4 (Reticulon-4): listed by NicheNet v1; predicted
Sulfate: listed by MetaLinksDB; metabolite binding; score 800
Sunitinib: listed by MetaLinksDB; metabolite binding; score 555; metabolite inhibition
beta-Sitostenone: listed by MetaLinksDB; metabolite binding; score 428

Receptor: EPHA7
Protein name: Ephrin type-A receptor 7